B4GALT3 (Homo sapiens): relations recorded in Comparative Toxicogenomics Database
Pathway Commons computed the links between genes from records about chemicals. Many just mean that two genes share a chemical or a treatment in the cited papers.

B4GALT3 has its state changed by AQP7 [PMID 11972053, 32406909]; AQP9 [PMID 11972053, 19341753, 32406909]; AS3MT [PMID 28537708, 32406909]; CTSL [PMID 23968587, 32406909]; GSTO1 [PMID 16930657, 32406909]; PNP [PMID 12928150, 19248796, 32406909]; SLCO1B1 [PMID 16479312, 32406909].
B4GALT3 is affected by Lactic Acid [PMID 30851411]; N(alpha)-methyl-L-tryptophan [PMID 31054353]; all-trans-retinoic acid [PMID 33167477]; arsenite(3-) [PMID 32406909]; bisphenol A [PMID 29275510, 33376534]; cyclosporin A [PMID 20106945, 25562108, 27989131]; doxorubicin [PMID 29803840]; methotrexate [PMID 24449571]; phenobarbital [PMID 19159669]; testosterone [PMID 33359661].
B4GALT3 is in a complex with G3BP1.